EC 4.2.3.73: valencene synthase

Reaction catalysed:
- (2E,6E)-farnesyl diphosphate = (+)-valencene + diphosphate
Comments:
- The recombinant enzyme from Vitis vinifera gave 49.5% (+)-valencene and 35.5% (-)-7-epi-alpha-selinene.
- Initial cyclization gives (+)-germacrene A in an enzyme bound form which is not released to the medium.
Class: Lyases (EC 4.-.-.-) > Carbon-oxygen lyases (EC 4.2.-.-) > Acting on phosphates (EC 4.2.3.-)
Rhea reactions: (2E,6E)-farnesyl diphosphate = (+)-valencene + diphosphate (RHEA:29511)
Cofactors recorded on its proteins: Mg(2+) (6), Mn(2+) (5)
Pathways recorded on its proteins:
- Secondary metabolite biosynthesis; terpenoid biosynthesis (6)

Swiss-Prot proteins (7 in 6 organisms):
- Cannabis sativa (Hemp) (Marijuana): TPS4FN (A0A1V0QSG6), TPS8FN (A0A1V0QSF3)
- Citrus sinensis (Sweet orange) (Citrus aurantium var. sinensis): TPS1 (D0UZK2)
- Dictyostelium purpureum (Slime mold): TPS12 (A0A385AJM6)
- Solanum habrochaites (Wild tomato) (Lycopersicon hirsutum): TPS17 (G8H5N0)
- Solanum lycopersicum (Tomato) (Lycopersicon esculentum): TPS17 (G5CV52)
- Vitis vinifera (Grape): ValCS (Q6Q3H2)
